MNXR206769: reaction in the MetaNetX namespace

Reaction: Repaglinide Acyl-Beta-D-Glucuronide [side 1] + H(+) [side 1] + ADP [side 1] + phosphate [side 1] = Repaglinide Acyl-Beta-D-Glucuronide [side 2] + ATP [side 1] + H2O [side 1]
Mass and charge balanced. Transport between compartments.
Compounds:
- Repaglinide Acyl-Beta-D-Glucuronide (MNXM1560738; vmhM:rep_glc), C33H43N2O10, charge -1, SMILES CCOC1=C(C(=O)O[C@@H]2OC(C(=O)O)[C@@H](O)C(O)C2O)C=CC(CC([O-])=N[C@@H](CC(C)C)C2=CC=CC=C2N2CCCCC2)=C1
- H(+) (MNXM1; mnx:PROTON), H, charge 1, SMILES [H+]
- ADP (MNXM40333; chebi:456216), C10H12N5O10P2, charge -3, SMILES NC1=NC=NC2=C1N=CN2[C@@H]1O[C@H](COP(=O)([O-])OP(=O)([O-])[O-])[C@@H](O)[C@H]1O
- phosphate (MNXM9; chebi:43474), HO4P, charge -2, SMILES [H]OP(=O)([O-])[O-]
- ATP (MNXM3; chebi:30616), C10H12N5O13P3, charge -4, SMILES NC1=NC=NC2=C1N=CN2[C@@H]1O[C@H](COP(=O)([O-])OP(=O)([O-])OP(=O)([O-])[O-])[C@@H](O)[C@H]1O
- H2O (WATER; mnx:WATER), H2O, charge 0, SMILES [H]O[H]

The same reaction in each source database:
- VMH REP_GLCabc: Water [cytosol] + ATP [cytosol] + Repaglinide Acyl-Beta-D-Glucuronide [extracellular] => h [cytosol] + ADP [cytosol] + hydrogenphosphate [cytosol] + Repaglinide Acyl-Beta-D-Glucuronide [cytosol]
